Reaction: S-adenosyl-L-methionine:2-(3-carboxy-3-aminopropyl)-L-histidine methyltransferase
KEGG reaction R04481

[Equation]
S-Adenosyl-L-methionine + Peptide 2-(3-carboxy-3-aminopropyl)-L-histidine <=> S-Adenosyl-L-homocysteine + Peptide 2-[3-carboxy-3-(methylammonio)propyl]-L-histidine

[Compounds]
- S-Adenosyl-L-methionine (C00019, C15H22N6O5S)
- S-Adenosyl-L-homocysteine (C00021, C14H20N6O5S)
- Peptide 2-(3-carboxy-3-aminopropyl)-L-histidine (C04441, C11H15N5O4R2)
- Peptide 2-[3-carboxy-3-(methylammonio)propyl]-L-histidine (C04692, C12H17N5O4R2)

[Substrate-product pairs]
- S-Adenosyl-L-methionine / S-Adenosyl-L-homocysteine (RC00003)
- Peptide 2-(3-carboxy-3-aminopropyl)-L-histidine / Peptide 2-[3-carboxy-3-(methylammonio)propyl]-L-histidine (RC00190)

[Enzymes]
- diphthine synthase (EC 2.1.1.98)

[Orthologs]
- diphthine synthase (dph5, K20215)

[Comment]
- subsequently R08468

[Cross-references]
- RHEA: 36422
